Novel Camel Milk-Derived Peptide LLPK Improves Glucose-Lipid Metabolism in db/db Mice via PPAR Signaling Pathway
A Novel Camel Milk-Derived Peptide LLPK Improves Glucose-Lipid Metabolism in db/db Mice via PPAR Signaling Pathway. Binsong Han, et al. Nutrients. 2025 May;17(10). PMC12113985, F7

The possible mechanism by which LLPK ameliorates lipid accumulation through the PPAR signaling pathway

Automatic matches of the figure's words to Homo sapiens gene names (unchecked): DPP4, ACOX1, EHHADH
